UDP-N-acetyl-alpha-D-glucosamine biosynthesis in Bifidobacterium animalis subsp. lactis (strain AD011)

Class: Nucleotide-sugar biosynthesis

Sub-pathway: N-acetyl-alpha-D-glucosamine 1-phosphate from alpha-D-glucosamine 6-phosphate (route II)
Step 2 of 2: Bifunctional protein GlmU, gene glmU (BLA_1269), UniProt B8DU78, EC 2.7.7.23, 2.3.1.157
  alpha-D-glucosamine 1-phosphate + acetyl-CoA = N-acetyl-alpha-D-glucosamine 1-phosphate + CoA + H(+) [RHEA:13725]
  N-acetyl-alpha-D-glucosamine 1-phosphate + UTP + H(+) = UDP-N-acetyl-alpha-D-glucosamine + diphosphate [RHEA:13509]
  Cofactors: Mg(2+)
  Location: Cytoplasm
  Function: Catalyzes the last two sequential reactions in the de novo biosynthetic pathway for UDP-N-acetylglucosamine (UDP-GlcNAc). The C-terminal domain catalyzes the transfer of acetyl group from acetyl coenzyme A to glucosamine-1-phosphate (GlcN-1-P) to produce N-acetylglucosamine-1-phosphate (GlcNAc-1-P), which is converted into UDP-GlcNAc by the transfer of uridine 5-monophosphate (from uridine 5-triphosphate), a reaction catalyzed by the N-terminal domain.
  Evidence for the pathway: by sequence model

Sub-pathway: UDP-N-acetyl-alpha-D-glucosamine from N-acetyl-alpha-D-glucosamine 1-phosphate
Step 1 of 1: Bifunctional protein GlmU, gene glmU (BLA_1269), UniProt B8DU78, EC 2.7.7.23, 2.3.1.157
  alpha-D-glucosamine 1-phosphate + acetyl-CoA = N-acetyl-alpha-D-glucosamine 1-phosphate + CoA + H(+) [RHEA:13725]
  N-acetyl-alpha-D-glucosamine 1-phosphate + UTP + H(+) = UDP-N-acetyl-alpha-D-glucosamine + diphosphate [RHEA:13509]
  Cofactors: Mg(2+)
  Location: Cytoplasm
  Evidence for the pathway: by sequence model
